acylated cyanidin galactoside biosynthesis

Source: MetaCyc pathway diagram

Identifier: PWY-7449

Processes:
1. UDP-α-D-galactose + cyanidin => UDP + cyanidin-3-O-β-D-galactoside
   catalysed by: cyanidin 3-O-galactosyltransferase
2. UDP-α-D-xylose + cyanidin-3-O-β-D-galactoside => UDP + cyanidin 3-O-(β-D-xylosyl-(1→2)-β-D-galactoside) + H+
   catalysed by: cyanidin 3-O-galactoside 2''-O-xylosyltransferase
3. UDP-α-D-glucose + cyanidin 3-O-(β-D-xylosyl-(1→2)-β-D-galactoside) => H+ + cyanidin 3-O-(6-O-β-D-glucosyl-2-O-β-D-xylosyl-β-D-galactoside) + UDP
4. 1-O-feruloyl-β-D-glucose + cyanidin 3-O-(6-O-β-D-glucosyl-2-O-β-D-xylosyl-β-D-galactoside) => D-glucopyranose + cyanidin O-O-[6-O-(6-O-feruloyl-β-D-glucosyl)-2-O-β-D-xylosyl-β-D-galactoside] + H+
   catalysed by: cyanidin 3-O-(6-O-glucosyl-2-O-xylosylgalactoside) 6'''-O-hydroxycinnamoyltransferase (needs or is activated by UV light)
5. 1-O-sinapoyl-β-D-glucose + cyanidin 3-O-(6-O-β-D-glucosyl-2-O-β-D-xylosyl-β-D-galactoside) => D-glucopyranose + cyanidin O-O-[6-O-(6-O-sinapoyl-β-D-glucosyl)-2-O-β-D-xylosyl-β-D-galactoside] + H+
   catalysed by: cyanidin 3-O-(6-O-glucosyl-2-O-xylosylgalactoside) 6'''-O-hydroxycinnamoyltransferase (needs or is activated by UV light)
6. 1-O-(4-coumaroyl)-β-D-glucose + cyanidin 3-O-(6-O-β-D-glucosyl-2-O-β-D-xylosyl-β-D-galactoside) => D-glucopyranose + cyanidin O-O-[6-O-(6-O-4-hydroxycinnamoyl-β-D-glucosyl)-2-O-β-D-xylosyl-β-D-galactoside] + H+
   catalysed by: cyanidin 3-O-(6-O-glucosyl-2-O-xylosylgalactoside) 6'''-O-hydroxycinnamoyltransferase (needs or is activated by UV light)
